A KEGG ortholog group

## Pathways
  MAPK signaling pathway - plant (map04016)

## Functional classification
  KEGG Orthology (KO) > Brite Hierarchies > Protein families: metabolism > Protein kinases
  Enzymes > 2. Transferases > 2.7  Transferring phosphorus-containing groups > 2.7.12  Dual-specificity kinases (those acting on Ser/Thr and Tyr residues) > 2.7.12.2  mitogen-activated protein kinase kinase
  Protein kinases > Serine/threonine kinases: STE group > STE7 family

Name of this ortholog: mitogen-activated protein kinase kinase 1
KEGG ortholog K20602
Symbol: MEK1, MKK1
EC: 2.7.12.2

## Genes in model organisms
  Arabidopsis thaliana (thale cress): MEK1

## Cross-references
  GO: 0004708

## References
  Morris PC et al. Cloning and characterisation of MEK1, an Arabidopsis gene encoding a homologue of MAP kinase kinase. Plant Mol Biol 35:1057-64 (1997) PMID:9426629
  Xing Y et al. AtMEK1 mediates stress-induced gene expression of CAT1 catalase by triggering H2O2 production in Arabidopsis. J Exp Bot 58:2969-81 (2007) doi:10.1093/jxb/erm144
